Caption: DXP lies at a metabolic branchpoint in bacterial metabolism, feeding into the methylerythritol phosphate (MEP) pathway to essential isoprenoids, and acting as a precursor in the biosynthetic pathways to ThDP and PLP, vitamins critical in central metabolism.
Paper: Hydroxybenzaldoximes are d-GAP-competitive inhibitors of E. coli 1-deoxy-d-xylulose-5-phosphate synthase. David Bartee, et al. Chembiochem. ;16(12):1771-1781. PMC4609000, S1
Pathway figure: Hydroxybenzaldoximes are d-GAP-competitive inhibitors of E. coli 1-deoxy-d-xylulose-5-phosphate synthase
